EC 3.1.4.50: glycosylphosphatidylinositol phospholipase D (BRENDA) (part 2 of 2)

Protein in Rattus norvegicus: studied in [Low 1988, Stieger 1991, Bowen 2001, Hari 1996, Rhode 1999, Slomiany 2002]; Gpld1 (Q8R2H5) [Schofield 2002, Masuda 2019]
Natural substrates and products in Rattus norvegicus: membrane form of variant-surface-glycoprotein + H2O -> phosphatidic acid + variant-surface-glycoprotein inositol [Low 1988]; phosphatidylinositol-glycan-anchored membrane form of acetylcholinesterase + H2O -> soluble acetylcholinesterase + phosphatidic acid (isolated from bovine erythrocyte membranes) [Stieger 1991]; glucose and insulin regulate enzyme mRNA levels [Bowen 2001]
Substrates and products in Rattus norvegicus: 5'-nucleotidase + H2O -> ? (isolated from rat liver) [Low 1988]; alkaline phosphatase + H2O -> ? (isolated from human placenta) [Low 1988]; membrane form of variant-surface-glycoprotein + H2O -> phosphatidic acid + variant-surface-glycoprotein inositol (specific for glycosyl-phosphatidylinositol structure, i.e. the anchoring domain of cell surface proteins; product: dimyristoylphosphatidic acid) [Low 1988]; membrane form of variant-surface-glycoprotein + H2O -> phosphatidic acid + variant-surface-glycoprotein inositol (phospholipase D-type hydrolysis; product: dimyristoylphosphatidic acid) [Low 1988]; little or no activity towards phosphatidylinositol or phosphatidylcholine [Low 1988]; phosphatidylinositol-glycan-anchor of membrane form of acetylcholinesterase + H2O -> ? [Stieger 1991]; membrane-bound mucin binding protein + H2O -> free mucin binding protein [Slomiany 2002]
Metals and ions in Rattus norvegicus: Ca2+ (activation) [Low 1988, Stieger 1991]; Ca2+ (large increase of activity between 0.0001 and 0.01 mM, slight decrease above 1 mM) [Stieger 1991]
Activators (+) in Rattus norvegicus: higher activity at low ionic strength, increasing amounts of NaCl, KCl, Na2SO4 or sodium phosphate decrease activity [Stieger 1991]
Inhibitors (-) in Rattus norvegicus: 1,10-phenanthroline (more effective than EGTA) [Low 1988]; EGTA (Ca2+ partially reverses) [Low 1988]; no inhibition by leupeptin; no inhibition by PMSF [Low 1988]; p-Hydroxymercuriphenylsulfonic acid [Low 1988]; 1,10-phenanthroline (Ca2+ does not protect) [Stieger 1991]; 2,2'-dipyridyl (Ca2+ does not protect) [Stieger 1991]; Ca2+ (slight decrease of activity above 1 mM, activation at 0.0001-0.01 mM) [Stieger 1991]; no inhibition by 1,7-phenanthroline or 2,2'-dipyridyl [Stieger 1991]; NaHCO3 (kinetics, pH-dependent: at pH 7.5, not at pH 5.5, reversible) [Stieger 1991]; NaOCN (kinetics, pH-dependent, reversible) [Stieger 1991]
KM in Rattus norvegicus: 0.0001 mM for phosphatidylinositol-glycan-anchor of membrane form of acetylcholinesterase (37°C, pH 7.4) [Stieger 1991]
Function in Rattus norvegicus: physiological function (GPI-PLD directly regulates intracellular diacylglycerol content in primary hepatocytes. Serum GPI-PLD levels are strongly and independently associated with serum alanine transaminase and triglyceride levels in male subjects with metabolic syndrome) [Masuda 2019]
Expression in Rattus norvegicus: up-regulated (the hepatic mRNA level and circulating concentration of GPI-PLD are significantly augmented in diabetic mice) [Masuda 2019]
Localisation in Rattus norvegicus: soluble [Stieger 1991]; lysosome [Hari 1996]; subcellular distribution of enzyme [Hari 1996]
Source tissue in Rattus norvegicus: plasma (heparinized) [Low 1988]; serum [Stieger 1991]; pancreas (islet beta cells) [Bowen 2001]; liver [Hari 1996, Schofield 2002]; mucosa (culture of buccal mucosa) [Slomiany 2002]; hepatocyte (primary hepatocyte) [Masuda 2019]
pH optimum in Rattus norvegicus: 6 (higher activity at low ionic strength, increasing amounts of NaCl, KCl, Na2SO4 or sodium phosphate decrease activity) [Stieger 1991]
pH range in Rattus norvegicus: 5-7 (about 60% of maximal activity at pH 5 and about half-maximal activity at pH 7, no activity above pH 8.5) [Stieger 1991]
Application in Rattus norvegicus: medicine (glucose and insulin regulate enzyme mRNA levels) [Bowen 2001]; medicine (serum enzyme activity is positively correlated with inflammatory markers and counts of monocytes and stab cells) [Rhode 1999]; medicine (insulin reduces serum enzyme levels in diabetics) [Schofield 2002]; medicine (the hepatic mRNA level and circulating concentration of GPI-PLD are significantly augmented in diabetic mice) [Masuda 2019]
Names used in Rattus norvegicus: Gpld1 [Masuda 2019]

Protein in Oryctolagus cuniculus: studied in [Low 1988]
Natural substrates and products in Oryctolagus cuniculus: membrane form of variant-surface-glycoprotein + H2O -> phosphatidic acid + variant-surface-glycoprotein inositol [Low 1988]
Substrates and products in Oryctolagus cuniculus: 5'-nucleotidase + H2O -> ? (isolated from rat liver) [Low 1988]; alkaline phosphatase + H2O -> ? (isolated from human placenta) [Low 1988]; membrane form of variant-surface-glycoprotein + H2O -> phosphatidic acid + variant-surface-glycoprotein inositol (specific for glycosyl-phosphatidylinositol structure, i.e. the anchoring domain of cell surface proteins; product: dimyristoylphosphatidic acid) [Low 1988]; membrane form of variant-surface-glycoprotein + H2O -> phosphatidic acid + variant-surface-glycoprotein inositol (phospholipase D-type hydrolysis; product: dimyristoylphosphatidic acid) [Low 1988]; little or no activity towards phosphatidylinositol or phosphatidylcholine [Low 1988]
Metals and ions in Oryctolagus cuniculus: Ca2+ (activation) [Low 1988]
Activators (+) in Oryctolagus cuniculus: n-butanol [Low 1988]
Inhibitors (-) in Oryctolagus cuniculus: 1,10-phenanthroline (more effective than EGTA) [Low 1988]; EGTA (Ca2+ partially reverses) [Low 1988]; no inhibition by leupeptin; no inhibition by PMSF [Low 1988]; p-Hydroxymercuriphenylsulfonic acid [Low 1988]
Source tissue in Oryctolagus cuniculus: plasma (heparinized) [Low 1988]

Protein in Canis lupus familiaris / Equus caballus / Gallus gallus: studied in [Low 1988]
Natural substrates and products in Canis lupus familiaris / Equus caballus / Gallus gallus: membrane form of variant-surface-glycoprotein + H2O -> phosphatidic acid + variant-surface-glycoprotein inositol [Low 1988]
Substrates and products in Canis lupus familiaris / Equus caballus / Gallus gallus: membrane form of variant-surface-glycoprotein + H2O -> phosphatidic acid + variant-surface-glycoprotein inositol (phospholipase D-type hydrolysis) [Low 1988]

Protein in Mus musculus C57BL/6: C57BL/6 mice [Raikwar 2010]

References:
[Low 1988] Low, M.G.; Prasad, A.R.S. A phospholipase D specific for the phosphatidylinositol anchor of cell-surface proteins is abundant in plasma (1988), Proc. Natl. Acad. Sci. USA, 85, 980-984.
[Stieger 1991] Stieger, S.; Diem, S.; Jakob, A.; Brodbeck, U. Enzymatic properties of phosphatidylinositol-glycan-specific phospholipase C from rat liver and phosphatidylinositol-glycan-specific phospholipase D from rat serum [published erratum appears in Eur J Biochem 1991 Sep 15;200(3):812] (1991), Eur. J. Biochem., 197, 67-73.
[Bowen 2001] Bowen, R.F.; Raikwar, N.S.; Olson, L.K.; Deeg, M.A. Glucose and insulin regulate glycosylphosphatidylinositol-specific phospholipase D expression in islet beta cells (2001), Metabolism, 50, 1489-1492.
[Hari 1996] Hari, T.; Kunze, H.; Bohn, E.; Brodbeck, U.; Butikofer, P. Subcellular distribution of glycosylphosphatidylinositol-specific phospholipase D in rat liver (1996), Biochem. J., 320, 315-319.
[Rhode 1999] Rhode, H.; Lopatta, E.; Schulze, M.; Pascual, C.; Schulze, H.P.; Schubert, K.; Schubert, H.; Reinhart, K.; Horn, A. Glycosylphosphatidylinositol-specific phospholipase D in blood serum: is the liver the only source of the enzyme? (1999), Clin. Chim. Acta, 281, 127-145.
[Schofield 2002] Schofield, J.N.; Stephens, J.W.; Hurel, S.J.; Bell, K.M.; deSouza, J.B.; Rademacher, T.W. Insulin reduces serum glycosylphosphatidylinositol phospholipase D levels in human type I diabetic patients and streptozotocin diabetic rats (2002), Mol. Genet. Metab., 75, 154-161.
[Slomiany 2002] Slomiany, A.; Nishikawa, H.; Slomiany, B.L. Screening and modulation of extracellular signals by mucous barrier. Serum glycosylphosphatidylinositol phospholipase D (GPI-PLD) releases protective mucous barrier from oral mucosa (2002), J. Physiol. Pharmacol., 53, 21-38.
[Raikwar 2010] Raikwar, N.S.; Bowen-Deeg, R.F.; Du, X.S.; Low, M.G.; Deeg, M.A. Glycosylphosphatidylinositol-specific phospholipase D improves glucose tolerance (2010), Metab. Clin. Exp., 59, 1413-1420.
[Masuda 2019] Masuda, S.; Fujishima, Y.; Maeda, N.; Tsugawa-Shimizu, Y.; Nakamura, Y.; Tanaka, Y.; Obata, Y.; Fukuda, S.; Nagao, H.; Kita, S.; Nishizawa, H.; Shimomura, I. Impact of glycosylphosphatidylinositol-specific phospholipase D on hepatic diacylglycerol accumulation, steatosis, and insulin resistance in diet-induced obesity (2019), Am. J. Physiol. Endocrinol. Metab., 316, E239-E250 .